# Sapelin A
KEGG compound C08634

Properties
  Formula: C30H50O4
  Exact mass: 474.3709
  Mol weight: 474.71

Classification
  Phytochemical compounds > Terpenoids > Triterpenoids (C30) > Others

Cross-references
  CAS: 26790-93-2
  PubChem: 10827
  KNApSAcK: C00003754
  NIKKAJI: J17.330D
